Curated chemical-gene interactions, Comparative Toxicogenomics Database
Organism: Canis lupus familiaris

Effects on cell and tissue processes:
- the compound inhibits the reaction [Isoproterenol results in increased lipid catabolic process], in Myocardium (PMID 531484)
- the compound results in decreased lipid catabolic process (PMID 7592210)

Compound: Niacin (MeSH D009525)
